cacna1sb (ZFIN:ZDB-GENE-051227-1)
GO-CAM causal activity model. Organism: Danio rerio.

Annotated activities:
- cacna1sb has protein binding; input stac3 [physical interaction: PMID 23736855]